Pathway figure: Glucose activation of the cAMP-PKA pathway
Paper: Nutrient sensing and signaling in the yeast Saccharomyces cerevisiae. Michaela Conrad, et al. FEMS Microbiol Rev. 2014 Mar;38(2):254-299. PMC4238866, Figure 3
Candidate Homo sapiens genes, from OCR of the figure and alias matching: RGS2, PDE12, TPK1

Caption: Glucose activation of the cAMP-PKA pathway. AC is activated by glucose through two different G-protein-coupled systems. The Gpr1-Gpa2-Rgs2 GPCR system senses extracellular glucose, while the Cdc25,Sdc25-Ras1,2-Ira1,Ira2 system senses intracellular glucose through glucose catabolism in glycolysis in a way that is not yet understood. The glucose-sensing GPCR, Gpr1, and the Cdc25,Sdc25 proteins stimulate guanine nucleotide exchange on Gpa2 and Ras1,2, respectively. Rgs2 and Ira1,2 act as GAPs on Gpa2 and Ras1,2, respectively. cAMP binds to the Bcy1 regulatory subunits of PKA causing dissociation and activation of the catalytic subunits, Tpk1-3. The Krh1,2 kelch repeat proteins mediate a cAMP-independent pathway triggered by the glucose-sensing GPCR system for direct activation of PKA, by lowering the affinity between catalytic and regulatory subunits. Metabolic reactions are depicted by dotted arrows; regulatory and signaling interactions by full arrows.
